Reaction: 2-methylpropenoyl-CoA (MNXM1104781) + H2O (WATER) = (R)-3-hydroxy-isobutanoyl-CoA (MNXM726149)
Mass and charge balanced.

The same reaction in each source database:
- ModelSEED: H2O + Methacrylyl-CoA = (S)-3-Hydroxyisobutyryl-CoA

Names: (S)-3-Hydroxyisobutyryl-CoA hydro-lyase; 3-hydroxyacyl-CoA dehydratase (3-hydroxyisobutyryl-CoA); R04224; enoyl-CoA hydratase, bacterial; enoyl-CoA hydratase
EC numbers: 4.2.1.17 (enoyl-CoA hydratase)
Source identifiers: ModelSEED rxn02949
MetaNetX MNXR151688
